IAV NS1 to IFN signaling pathway
KEGG network element N00738, Homo sapiens
Type: Pathogen

Definition:
NS1 -> SOCS3 -| (STAT1+STAT2+IRF9)

Steps:
1. NS1 activates SOCS3.
2. SOCS3 inhibits (STAT1+STAT2+IRF9).

Perturbants:
- K19396 (NS1)  NS1; Influenza A virus non-structural protein 1

Genes:
- SOCS3; suppressor of cytokine signaling 3 (GeneID 9021)
- STAT1; signal transducer and activator of transcription 1 (GeneID 6772)
- STAT2; signal transducer and activator of transcription 2 (GeneID 6773)
- IRF9; interferon regulatory factor 9 (GeneID 10379)

Network maps:
- TLR signaling (nt06517)
- Influenza A virus (IAV) (nt06170)

Pathways:
- Influenza A (hsa05164)

Diseases:
- Influenza (H00398)

References:
- Zheng J et al. Respiratory Syncytial Virus Nonstructural Proteins Upregulate SOCS1 and SOCS3 in the Different Manner from Endogenous IFN Signaling. J Immunol Res 2015:738547 (2015) doi:10.1155/2015/738547
- Nan Y et al. Interplay between Janus Kinase/Signal Transducer and Activator of Transcription Signaling Activated by Type I Interferons and Viral Antagonism. Front Immunol 8:1758 (2017) doi:10.3389/fimmu.2017.01758
- Jia D et al. Influenza virus non-structural protein 1 (NS1) disrupts interferon signaling. PLoS One 5:e13927 (2010) doi:10.1371/journal.pone.0013927
- Hale BG et al. Innate immune evasion strategies of influenza viruses. Future Microbiol 5:23-41 (2010) doi:10.2217/fmb.09.108
